Organism: Homo sapiens
Type: enzyme
Location: Secreted
General function: Involved in folic acid binding
Specific function: Binds to folate and reduced folic acid derivatives and mediates delivery of 5-methyltetrahydrofolate to the interior of cells. Isoform Short does not bind folate
Domains: Folate_rec (PF03024)

Associated metabolites:
Folic acid (PMID 17139284, 17016423, 8110752, 7727426, 8061055, 11752352)

References:
PMID 14759258, PMID 8110752, PMID 7727426

Protein: Folate receptor gamma (gene FOLR3, UniProt P41439, HMDBP03167, locus 11q13); also called FR-gamma, Folate receptor 3